Caption: Biosynthetic pathway for MK-4 in P. pastoris GS115
Paper: Construction of a novel MK-4 biosynthetic pathway in Pichia pastoris through heterologous expression of HsUBIAD1. Xiaowen Sun, et al. Microb Cell Fact. 2019;18:169. PMC6786277, F1
Pathway figure: Biosynthetic pathway for MK-4 in P
